# The TMEM205 (TMEM205) Family (TC 9.A.55)

Transporter Classification Database family. Class 9: Incompletely Characterized Transport Systems; subclass 9.A: Recognized transporters of unknown biochemical mechanism. Superfamily: Copper Resistance (CuR) Superfamily.

Development of cisplatin resistance in cancer cells appears to be a consequence of multiple epigenetic alterations in genes involved in DNA damage repair, proto-oncogenes, apoptosis, transporters, transcription factors, etc. Shen et al. (2010) found that expression of the hypothetical transmembrane protein TMEM205 (previously known as MBC3205) is associated with cisplatin resistance. TMEM205 was first detected by functional cloning from a retroviral cDNA library made from human cisplatin-resistant (CP-r) cells. TMEM205 is predicted to be a transmembrane protein. A polyclonal antibody directed to the TMEM205 protein showed that it is located at the cell surface. Stable transfection of the TMEM205 gene confered resistance to cisplatin by approximately 2.5-fold. Uptake assays with Alexa Fluor-cisplatin showed reduced accumulation. Analysis of TMEM205 expression profiles in normal human tissues indicates a differential expression pattern with higher expression levels in the liver, pancreas, and adrenal glands (Shen et al., 2010). The RAB8 protein has been shown to enhance TMEM205-mediated cisplatin resistance (Shen and Gottesman 2012). Further, single nucleotide polymorphisms (SNPs) in the TMEM205 gene alter the efficacy of platinum-based chemotherapy (Wang et al. 2014). These results all indicate that cisplatin resistance is mediated by transport, probably efflux, via TMEM205.